Transferred to 1.3.7.8
EC 1.3.99.15
Class: Oxidoreductases > Acting on the CH-CH group of donors > With unknown physiological acceptors

Reactions in KEGG:
Acceptor + Ammonia + H2O + 2 Orthophosphate + 2 ADP <=> Hydroxylamine + Reduced acceptor + 2 ATP + 2 H2O (R00283)

Comment:
Transferred entry: benzoyl-CoA reductase. Now EC 1.3.7.8.

History:
EC 1.3.99.15 created 1999, deleted 2011
